Pathway: L-isoleucine biosynthesis
Organism: Arthrobacter sp. (strain FB24)

Class: Amino-acid biosynthesis

Sub-pathway: L-isoleucine from 2-oxobutanoate
Step 2 of 4: Ketol-acid reductoisomerase (NADP(+)), gene ilvC (Arth_2537), UniProt A0JXZ6, EC 1.1.1.86
  (2R)-2,3-dihydroxy-3-methylbutanoate + NADP(+) = (2S)-2-acetolactate + NADPH + H(+) [RHEA:22068]
  (2R,3R)-2,3-dihydroxy-3-methylpentanoate + NADP(+) = (S)-2-ethyl-2-hydroxy-3-oxobutanoate + NADPH + H(+) [RHEA:13493]
  Cofactors: Mg(2+)
  Function: Involved in the biosynthesis of branched-chain amino acids (BCAA). Catalyzes an alkyl-migration followed by a ketol-acid reduction of (S)-2-acetolactate (S2AL) to yield (R)-2,3-dihydroxy-isovalerate. In the isomerase reaction, S2AL is rearranged via a Mg-dependent methyl migration to produce 3-hydroxy-3-methyl-2-ketobutyrate (HMKB). In the reductase reaction, this 2-ketoacid undergoes a metal-dependent reduction by NADPH to yield (R)-2,3-dihydroxy-isovalerate.
  Evidence for the pathway: by sequence model
Step 3 of 4: Dihydroxy-acid dehydratase, gene ilvD (Arth_2540), UniProt A0JXZ9, EC 4.2.1.9
  (2R)-2,3-dihydroxy-3-methylbutanoate => 3-methyl-2-oxobutanoate + H2O [RHEA:24809]
  (2R,3R)-2,3-dihydroxy-3-methylpentanoate => (S)-3-methyl-2-oxopentanoate + H2O [RHEA:27694]
  Cofactors: [2Fe-2S] cluster, Mg(2+)
  Evidence for the pathway: by sequence model
